Equation: 2-O-sulfo-alpha,alpha-trehalose + octadecanoyl-CoA = 2-O-sulfo-2'-O-octadecanoyl-alpha,alpha-trehalose + CoA
Participants:
- 2-O-sulfo-alpha,alpha-trehalose [α,α-trehalose-2-sulfate(1−)]: CHEBI:60091; formula C12H21O14S, charge -1; SMILES O=S(=O)([O-])O[C@H]1[C@@H](O[C@H]2O[C@H](CO)[C@@H](O)[C@H](O)[C@H]2O)O[C@H](CO)[C@@H](O)[C@@H]1O
- octadecanoyl-CoA [stearoyl-CoA(4−)]: CHEBI:57394; formula C39H66N7O17P3S, charge -4; SMILES CCCCCCCCCCCCCCCCCC(=O)SCCNC(=O)CCNC(=O)[C@H](O)C(C)(C)COP(=O)([O-])OP(=O)([O-])OC[C@H]1O[C@@H](n2cnc3c(N)ncnc32)[C@H](O)[C@@H]1OP(=O)([O-])[O-]
- 2-O-sulfo-2'-O-octadecanoyl-alpha,alpha-trehalose [2-O-sulfo-2'-O-stearoyl-α,α-trehalose(1−)]: CHEBI:142478; formula C30H55O15S, charge -1; SMILES CCCCCCCCCCCCCCCCCC(=O)O[C@H]1[C@@H](O[C@H]2O[C@H](CO)[C@@H](O)[C@H](O)[C@H]2OS(=O)(=O)[O-])O[C@H](CO)[C@@H](O)[C@@H]1O
- CoA [coenzyme A(4−)]: CHEBI:57287; formula C21H32N7O16P3S, charge -4; SMILES CC(C)(COP(=O)([O-])OP(=O)([O-])OC[C@H]1O[C@@H](n2cnc3c(N)ncnc32)[C@H](O)[C@@H]1OP(=O)([O-])[O-])[C@@H](O)C(=O)NCCC(=O)NCCS
Reaction SMILES (left to right): O=S(=O)([O-])O[C@H]1[C@@H](O[C@H]2O[C@H](CO)[C@@H](O)[C@H](O)[C@H]2O)O[C@H](CO)[C@@H](O)[C@@H]1O.CCCCCCCCCCCCCCCCCC(=O)SCCNC(=O)CCNC(=O)[C@H](O)C(C)(C)COP(=O)([O-])OP(=O)([O-])OC[C@H]1O[C@@H](N2C=NC3=C2N=CN=C3N)[C@H](O)[C@@H]1OP(=O)([O-])[O-]>>CCCCCCCCCCCCCCCCCC(=O)O[C@H]1[C@@H](O[C@H]2O[C@H](CO)[C@@H](O)[C@H](O)[C@H]2OS(=O)(=O)[O-])O[C@H](CO)[C@@H](O)[C@@H]1O.CC(C)(COP(=O)([O-])OP(=O)([O-])OC[C@H]1O[C@@H](N2C=NC3=C2N=CN=C3N)[C@H](O)[C@@H]1OP(=O)([O-])[O-])[C@@H](O)C(=O)NCCC(=O)NCCS
Status: approved, chemically balanced.

Literature: PMID:17592143, PMID:22194604

Enzyme classification: EC 2.3.1.288, 2-O-sulfo trehalose long-chain-acyltransferase
Cross-references: MetaCyc RXN-17326
Rhea entry RHEA:58048.
